YOR062C (SGD:S000005588)
GO-CAM causal activity model. Organism: Saccharomyces cerevisiae S288C.

Annotated activities:
- YOR062C has no recorded biological process [GO_REF:0000015]
- YOR062C has no recorded molecular function [GO_REF:0000015]
Other statements:
- YOR062C (located in cytoplasm) [PMID 14562095]
- YOR062C (located in nucleus) [PMID 14562095]